# myeloid leukemia factor 1
KEGG ortholog K15622
Symbol: MLF1

Pathways:
* Transcriptional misregulation in cancer (map05202)

Genes in model organisms:
* Homo sapiens (human): MLF1
* Mus musculus (house mouse): Mlf1
* Rattus norvegicus (rat): Mlf1
* Danio rerio (zebrafish): mlf1

References:
* Williams JH et al. HLS7, a hemopoietic lineage switch gene homologous to the leukemia-inducing gene MLF1. EMBO J 18:5559-66 (1999) PMID:10523300
* Winteringham LN et al. Myeloid leukemia factor 1 associates with a novel heterogeneous nuclear ribonucleoprotein U-like molecule. J Biol Chem 281:38791-800 (2006) PMID:17008314
